Myst3: innate immunity interactions
Curated in InnateDB. Organism: Mus musculus.

- Myst3 interacts with Cd4 (physical association; Cd4 dna). chromatin immunoprecipitation assays, thymocyte, PMID 17980631
- Sfpi1 interacts with Myst3 (physical association). anti bait coimmunoprecipitation, liver cell line, PMID 16702405; affinity chromatography technology, PMID 16702405